Organism: Bacillus pumilus (strain SAFR-032)

Member: S-adenosylmethionine:tRNA ribosyltransferase-isomerase, gene queA (BPUM_2413), UniProt A8FFR0, EC 2.4.99.17
  7-aminomethyl-7-carbaguanosine(34) in tRNA + S-adenosyl-L-methionine = epoxyqueuosine(34) in tRNA + adenine + L-methionine + 2 H(+) [RHEA:32155]
  Location: Cytoplasm
  Evidence for the pathway: by sequence model
Member: NADPH-dependent 7-cyano-7-deazaguanine reductase, gene queF (BPUM_1266), UniProt A8FCI2, EC 1.7.1.13
  7-aminomethyl-7-carbaguanine + 2 NADP(+) = 7-cyano-7-carbaguanine + 2 NADPH + 3 H(+) [RHEA:13409]
  Location: Cytoplasm
  Evidence for the pathway: by sequence model
Member: Queuine tRNA-ribosyltransferase, gene tgt (BPUM_2412), UniProt A8FFQ9, EC 2.4.2.29
  7-aminomethyl-7-carbaguanine + guanosine(34) in tRNA = 7-aminomethyl-7-carbaguanosine(34) in tRNA + guanine [RHEA:24104]
  Cofactors: Zn(2+)
  Function: Catalyzes the base-exchange of a guanine (G) residue with the queuine precursor 7-aminomethyl-7-deazaguanine (PreQ1) at position 34 (anticodon wobble position) in tRNAs with GU(N) anticodons (tRNA-Asp, -Asn, -His and -Tyr). Catalysis occurs through a double-displacement mechanism. The nucleophile active site attacks the C1' of nucleotide 34 to detach the guanine base from the RNA, forming a covalent enzyme-RNA intermediate. The proton acceptor active site deprotonates the incoming PreQ1, allowing a nucleophilic attack on the C1' of the ribose to form the product. After dissociation, two additional enzymatic reactions on the tRNA convert PreQ1 to queuine (Q), resulting in the hypermodified nucleoside queuosine (7-(((4,5-cis-dihydroxy-2-cyclopenten-1-yl)amino)methyl)-7-deazaguanosine).
  Evidence for the pathway: by sequence model

Pathway: tRNA-queuosine biosynthesis (trna modification) in Bacillus pumilus (strain SAFR-032).
